ModelSEED biochemistry: compounds

17(S)-HETE (cpd48008): formula C20H31O3, charge -1, mass 319.463; SMILES CCC[C@H](O)C/C=C\C/C=C\C/C=C\C/C=C\CCCC(=O)[O-]; InChIKey OPPIPPRXLIDJKN-LNRPRRCASA-M; synonyms (17S)-hydroxyarachidonate; (5Z,8Z,11Z,14Z,17S)-16-hydroxyeicosa-5,8,11,14-tetraenoate; 17(S)-hydroxy-(5Z,8Z,11Z,14Z)-eicosatetraenoate; MetaCyc CPD-24577
17(R)-HETE (cpd48009): formula C20H31O3, charge -1, mass 319.463; SMILES CCC[C@@H](O)C/C=C\C/C=C\C/C=C\C/C=C\CCCC(=O)[O-]; InChIKey OPPIPPRXLIDJKN-DWUYYRGZSA-M; synonyms (17R)-hydroxyarachidonate; (5Z,8Z,11Z,14Z,17R)-16-hydroxyeicosa-5,8,11,14-tetraenoate; 17(R)-hydroxy-(5Z,8Z,11Z,14Z)-eicosatetraenoate; MetaCyc CPD-24576
13(R)-HETE (cpd48010): formula C20H31O3, charge -1, mass 319.463; SMILES CCCCC/C=C\[C@@H](O)/C=C\C/C=C\C/C=C\CCCC(=O)[O-]; InChIKey SAKQICHVWOJSNI-PRVIWIHFSA-M; synonyms (5Z,8Z,11Z,13R,14Z)-13-hydroxyicosa-5,8,11,14-tetraenoate; (5Z,8Z,11Z,13R,14Z)-13-hydroxyicosatetraenoate; 13(R)-hydroxy-(5Z,8Z,11Z,14Z)-eicosatetraenoate; 13(R)-hydroxy-(5Z,8Z,11Z,14Z)-icosatetraenoate; MetaCyc CPD-24573
8-epi-prostaglandin F3alpha (cpd48011): formula C20H31O5, charge -1, mass 351.462; SMILES CC/C=C\C[C@H](O)/C=C/[C@@H]1[C@H](C/C=C\CCCC(=O)[O-])[C@@H](O)C[C@H]1O; InChIKey SAKGBZWJAIABSY-PJCXKLBTSA-M; synonyms 8-epiPGF3alpha; 8-iso-PGF3alpha; 8-iso-prostaglandin F3alpha; MetaCyc CPD-24735
2,3-dinor-8-epi-prostaglandin F2alpha (cpd48012): formula C18H31O5, charge -1, mass 327.44; SMILES CCCCC[C@H](O)CC[C@@H]1[C@H](C/C=C\CC(=O)[O-])[C@@H](O)C[C@H]1O; InChIKey GVJFOESPWJTGPE-ZUSRYECPSA-M; synonyms (5Z,13E,15S)-9a,11a,15-trihydroxy-2,3-dinor-8ss-prosta-5,13-dien-1-oate; 2,3-dinor-8-iso prostaglandin F2alpha; MetaCyc CPD-24661
13,14-dihydro-prostaglandin F1alpha (cpd48013): formula C20H37O5, charge -1, mass 357.509; SMILES CCCCC[C@H](O)CC[C@@H]1[C@@H](CCCCCCC(=O)[O-])[C@@H](O)C[C@H]1O; InChIKey WMHAOJIJVNDMKA-BRIYLRKRSA-M; MetaCyc CPD-24723; reaction: NADP + 13,14-dihydro-prostaglandin F1alpha <=> NADPH + H+ + 13,14-dihydro-15-oxo-prostaglandin F1alpha (rxn60561)
11-epi-13,14-dihydro-15-dehydro-prostaglandin F2alpha (cpd48014): formula C20H33O5, charge -1, mass 353.478; SMILES CCCCCC(=O)CC[C@@H]1[C@@H](C/C=C\CCCC(=O)[O-])[C@@H](O)C[C@@H]1O; InChIKey VKTIONYPMSCHQI-KGILNJEGSA-M; synonyms 11-epi-13,14-dihydro-15-keto-prostaglandin F2alpha; 11-epi-13,14-dihydro-15-oxo-prostaglandin F2alpha; 11beta-13,14-dihydro-15-dehydro-prostaglandin F2alpha; 11beta-13,14-dihydro-15-keto-prostaglandin F2alpha; 11beta-13,14-dihydro-15-oxo-prostaglandin F2alpha; MetaCyc CPD-24648
prostaglandin K1 (cpd48015): formula C20H30O5, charge -2, mass 351.462; SMILES CCCCC[C@H](O)/C=C/[C@H]1C(=O)[CH-]C(=O)[C@@H]1CCCCCCC(=O)[O-]; InChIKey MZDCERSWUCKSBF-IYCNHOCDSA-M; synonyms 9,11-dioxo-15S-hydroxy-13E-prostenoate; PGK1; MetaCyc CPD-24686
15-dehydro-prostaglandin A2 (cpd48016): formula C20H27O4, charge -1, mass 331.431; SMILES CCCCCC(=O)/C=C/[C@H]1C=CC(=O)[C@@H]1C/C=C\CCCC(=O)[O-]; InChIKey RUGFWIZERKDVHV-PNSDQPDTSA-M; synonyms (5Z,13E)-15-oxo-9-oxoprosta-5,10,13-trien-1-oate; MetaCyc CPD-24261; reaction: NAD + PGA2 => NADH + H+ + 15-dehydro-prostaglandin A2 (rxn59085)
8-epi-15-dehydro-prostaglandin F2beta (cpd48017): formula C20H31O5, charge -1, mass 351.462; SMILES CCCCCC(=O)/C=C/[C@@H]1[C@H](C/C=C\CCCC(=O)[O-])[C@H](O)C[C@H]1O; InChIKey LOLJEILMPWPILA-WZDCOHRSSA-M; synonyms 8-epi-15-oxo-prostaglandin F2beta; 8-iso-15-keto-prostaglandin F2beta; MetaCyc CPD-24672
20-hydroxyprostaglandin F2alpha (cpd48018): formula C20H33O6, charge -1, mass 369.477; SMILES O=C([O-])CCC/C=C\C[C@@H]1[C@@H](/C=C/[C@@H](O)CCCCCO)[C@H](O)C[C@@H]1O; InChIKey XQXUYZDBZCLAQO-UNKHNRNISA-M; MetaCyc CPD-24637
13,14-dihydro-prostaglandin E1 (cpd48019): formula C20H35O5, charge -1, mass 355.493; SMILES CCCCC[C@H](O)CC[C@H]1[C@H](O)CC(=O)[C@@H]1CCCCCCC(=O)[O-]; InChIKey DPOINJQWXDTOSF-DODZYUBVSA-M; synonyms (15S)-dihydroprostaglandin E1; 11,15-dihydroxy-9-ketoprostanoate; 11,15-dihydroxy-9-ketoprostanoic acid; 11a,15-dihydroxy-9-oxoprostanoate; 11a,15-dihydroxy-9-oxoprostanoic acid; 13,14-dihydro-PGE1; 13,14-dihydroprostaglandin E1; 3-hydroxy-2-(3-hydroxyoctyl)-5-oxo-Cyclopentaneheptanoate; MetaCyc CPD-24673; reaction: NADP + 13,14-dihydro-prostaglandin E1 <=> NADPH + H+ + 13,14-dihydro-15-oxo-prostaglandin E1 (rxn57734)
19(R)-hydroxyprostaglandin E2 (cpd48020): formula C20H31O6, charge -1, mass 367.461; SMILES C[C@@H](O)CCC[C@H](O)/C=C/[C@H]1[C@H](O)CC(=O)[C@@H]1C/C=C\CCCC(=O)[O-]; InChIKey WTJYDBMHYPQFNJ-ZUVVJKHESA-M; synonyms 19(R)-hydroxy-PGE2; MetaCyc CPD-24670
8-epi-prostaglandin E2 (cpd48021): formula C20H31O5, charge -1, mass 351.462; SMILES CCCCC[C@H](O)/C=C/[C@H]1[C@H](O)CC(=O)[C@H]1C/C=C\CCCC(=O)[O-]; InChIKey XEYBRNLFEZDVAW-CLQOMRTCSA-M; synonyms (5Z,8ss,11a,13E,15S)-11,15-dihydroxy-9-oxoprosta-5,13-dien-1-oate; 8-epi-PGE2; 8-iso-PGE2; 8-isoprostaglandin E2; 8beta-prostaglandin E2; MetaCyc CPD-24650
11-dehydro-thromboxane B3 (cpd48022): formula C20H29O6, charge -1, mass 365.445; SMILES CC/C=C\CC(=O)/C=C/[C@H]1OC(O)C[C@H](O)[C@@H]1C/C=C\CCCC(=O)[O-]; InChIKey VBOCUQKWEKUTTE-MRABZZIZSA-M; synonyms 11-dehydro-TXB3; MetaCyc CPD-24738
2,3-dinor-thromboxane B2 (cpd48023): formula C18H29O6, charge -1, mass 342.431; SMILES CCCCC[C@H](O)/C=C/[C@H]1OC(O)C[C@H](O)[C@@H]1C/C=C\CC(=O)[O-]; InChIKey RJHNVFKNIJQTQF-LMIBIYGPSA-M; synonyms (5Z,13E,15S)-9alpha,11,15-trihydroxythromboxa-5,13-dien-1-oic acid; 2,3-dinor-TXB2; TXB2; MetaCyc CPD-25756
ethoxy(isopropylamino)phosphinate (cpd48024): formula C5H13NO3P, charge -1, mass 166.136; SMILES CCOP(=O)([O-])NC(C)C; InChIKey HZBVGTOHTXEKRS-UHFFFAOYSA-M; MetaCyc CPD-22350; reaction: H2O + Fenamiphos => H+ + 3-methyl-4-(methylsulfanyl)phenol + ethoxy(isopropylamino)phosphinate (rxn58227)
thromboxane B1 (cpd48025): formula C20H35O6, charge -1, mass 371.493; SMILES CCCCC[C@H](O)/C=C/[C@H]1OC(O)C[C@H](O)[C@@H]1CCCCCCC(=O)[O-]; InChIKey JSDWWNLTJCCSAV-VZBVYBAISA-M; synonyms (9S,13E,15S)-9,11,15-trihydroxythrombox-13-en-1-oate; (9S,13E,15S)-9,11,15-trihydroxythrombox-13-en-1-oic acid; (9beta,13E,15S)-9,11,15-trihydroxythrombox-13-en-1-oate; (9beta,13E,15S)-9,11,15-trihydroxythrombox-13-en-1-oic acid; TXB1; MetaCyc CPD-24533; reaction: H2O + thromboxane A1 <=> thromboxane B1 (rxn59481)
12(R)-HEPE (cpd48027): formula C20H29O3, charge -1, mass 317.447; SMILES CC/C=C\C/C=C\C[C@@H](O)/C=C/C=C\C/C=C\CCCC(=O)[O-]; InChIKey MCRJLMXYVFDXLS-IHWYZUJNSA-M; synonyms (5Z,8Z,10E,12R,14Z,17Z)-12-hydroxyicosa-5,8,10,14,17-pentaeno; 12R-hydroxy-5Z,8Z,10E,14Z,17Z-eicosapentaenoate; MetaCyc CPD-24600
15-oxoEDE (cpd48028): formula C20H33O3, charge -1, mass 321.479; SMILES CCCCCC(=O)/C=C/C=C\CCCCCCCCCC(=O)[O-]; InChIKey QZCMHXPXGACWLJ-QWAPPMFBSA-M; synonyms (11Z,13E)-15-oxoicosa-11,13-dienoate; 15-KEDE; 15-keto-11Z,13E-eicosadienoate; 15-oxo-11Z,13E-eicosadienoate; MetaCyc CPD-24733
(5S,6S)-diHETE (cpd48029): formula C20H31O4, charge -1, mass 335.462; SMILES CCCCC/C=C\C/C=C\C=C\C=C\[C@H](O)[C@@H](O)CCCC(=O)[O-]; InChIKey UVZBUUTTYHTDRR-WAQVJNLQSA-M; synonyms (5S,6S)-dihydroxy-(7E,9E,11Z,14Z)-eicosatetraenoate; (5S,6S)-dihydroxy-(7E,9E,11Z,14Z)-icosatetraenoate; (5S,6S,7E,9E,11Z,14Z)-5,6-dihydroxyeicosatetraenoate; (5S,6S,7E,9E,11Z,14Z)-5,6-dihydroxyicosa-7,9,11,14-tetraenoate; (5S,6S,7E,9E,11Z,14Z)-5,6-dihydroxyicosatetraenoate; MetaCyc CPD-24611
deamido-bleomycin A2 (cpd48030): formula C55H83N16O22S3, charge 1, mass 1416.535; SMILES Cc1c(C(=O)N[C@H](C(=O)N[C@H](C)[C@@H](O)[C@H](C)C(=O)N[C@H](C(=O)NCCc2nc(-c3nc(C(=O)NCCC[S+](C)C)cs3)cs2)[C@@H](C)O)[C@@H](O[C@@H]2O[C@@H](CO)[C@@H](O)[C@H](O)[C@@H]2O[C@H]2O[C@H](CO)[C@@H](O)[C@H](OC(N)=O)[C@@H]2O)c2cnc[nH]2)nc([C@H](CC(N)=O)NC[C@H]([NH3+])C(=O)[O-])[n-]c1=[NH2+]; InChIKey LEWBSQHVMFJVKL-UAPAGMARSA-O; MetaCyc CPD-22842; reaction: H2O + Bleomycin A2 <=> NH3 + deamido-bleomycin A2 (rxn59662)
deamido-bleomycin B2 (cpd48031): formula C55H84N19O22S2, charge 1, mass 1427.503; SMILES Cc1c(C(=O)N[C@H](C(=O)N[C@H](C)[C@@H](O)[C@H](C)C(=O)N[C@H](C(=O)NCCc2nc(-c3nc(C(=O)NCCCCNC(N)=[NH2+])cs3)cs2)[C@@H](C)O)[C@@H](O[C@@H]2O[C@@H](CO)[C@@H](O)[C@H](O)[C@@H]2O[C@H]2O[C@H](CO)[C@@H](O)[C@H](OC(N)=O)[C@@H]2O)c2cnc[nH]2)nc([C@H](CC(N)=O)NC[C@H]([NH3+])C(=O)[O-])[n-]c1=[NH2+]; InChIKey LLTVKKUZZXVOKE-XOGQCRKLSA-O; MetaCyc CPD-22843; reaction: H2O + Bleomycin B2 <=> NH3 + deamido-bleomycin B2 (rxn60585)
bicyclo prostaglandin E2 (cpd48032): formula C20H29O4, charge -1, mass 333.447; SMILES CCCCC1C(=O)CC[C@H]2[C@@H]1CC(=O)[C@@H]2C/C=C\CCCC(=O)[O-]; InChIKey CGCZPIJMGKLVTQ-PAJBVNRRSA-M; synonyms (5Z)-7-[(1R,3aS,7aS)-4-butyl-2,5-dioxo-octahydro-1H-inden-1-yl]hept-5-enoate; bicyclo-PGE2; MetaCyc CPD-24728; reaction: (5Z)-(15S)-11alpha-Hydroxy-9,15-dioxoprostanoate => H2O + bicyclo prostaglandin E2 (rxn59811)
isosulfazecin (cpd48033): formula C12H19N4O9S, charge -1, mass 395.363; SMILES CO[C@]1(NC(=O)[C@H](C)NC(=O)CC[C@@H]([NH3+])C(=O)[O-])CN(S(=O)(=O)[O-])C1=O; InChIKey MOBOUQJWGBVNCR-QRPMWFLTSA-M; MetaCyc CPD-25892
sulfazecin (cpd48034): formula C12H19N4O9S, charge -1, mass 395.363; SMILES CO[C@]1(NC(=O)[C@@H](C)NC(=O)CC[C@@H]([NH3+])C(=O)[O-])CN(S(=O)(=O)[O-])C1=O; InChIKey MOBOUQJWGBVNCR-NQYJQULFSA-M; synonyms (2R)-2-amino-5-[[(2R)-1-[[(3R)-3-methoxy-2-oxo-1-sulfoazetidin-3-yl]amino]-1-oxopropan-2-yl]amino]-5-oxopentanoate; MetaCyc CPD-25885; reaction: S-Adenosyl-L-methionine + demethylsulfazecin <=> S-Adenosyl-homocysteine + H+ + sulfazecin (rxn57189)
2,3,4,5-tetranor-prostaglandin FM (cpd48036): formula C16H24O7, charge -2, mass 329.369; SMILES O=C([O-])CCCCC(=O)CC[C@@H]1[C@@H](CCC(=O)[O-])[C@@H](O)C[C@H]1O; InChIKey IGRHJCFWWOQYQE-SYQHCUMBSA-L; synonyms (9S,11R)-dihydroxy-15-oxo-2,3,4,5-tetranor-prostan-1,20-dioic acid; 2,3,4,5-tetranor-PGFM; 2,3,4,5-tetranor-prostaglandin F metabolite; 8-[(1R,2R,3S,5R)-2-(2-carboxyethyl)-3,5-dihydroxycyclopentyl]-6-oxooctanoic acid; 9S,11R-dihydroxy-15-oxo-2,3,4,5-tetranor-prostan-1,20-dioic acid; tetranor-PGFM; tetranor-prostaglandin F metabolite; tetranor-prostaglandin FM; MetaCyc CPD-25995; reaction: PGF2a => 2,3,4,5-tetranor-prostaglandin FM (rxn59412)
2,3-dinor-11-epi-prostaglandin F2alpha (cpd48038): formula C18H31O5, charge -1, mass 327.44; SMILES CCCCC[C@H](O)CC[C@@H]1[C@@H](C/C=C\CC(=O)[O-])[C@@H](O)C[C@@H]1O; InChIKey GVJFOESPWJTGPE-HPZMRQMNSA-M; synonyms 2,3-Dinor-11beta PGF2alpha; 2,3-dinor-11beta-prostaglandin F2alpha; MetaCyc CPD-24736; reaction: Prostaglandin D2 => 2,3-dinor-11-epi-prostaglandin F2alpha (rxn60265)
13,14-dihydro-prostaglandin F2alpha (cpd48039): formula C20H35O5, charge -1, mass 355.493; SMILES CCCCC[C@H](O)CC[C@@H]1[C@@H](C/C=C\CCCC(=O)[O-])[C@@H](O)C[C@H]1O; InChIKey LLQBSJQTCKVWTD-NFUXFLSFSA-M; synonyms (5Z,9alpha,11alpha,15S)-9,11,15-trihydroxyprost-5-en-1-oate; 13,14-dihydro-PGF2alpha; 13,14-dihydrodinoprost; 9S,11R,15S-trihydroxy-5Z-prostenoate; MetaCyc CPD-24730; reaction: Acceptor + 13,14-dihydro-prostaglandin F2alpha <=> Donor-H2 + 13,14-dihydro-15-oxo-PGF2alpha (rxn60583)
15-dehydro-13,14-dihydro-prostaglandin D2 (cpd48040): formula C20H31O5, charge -1, mass 351.462; SMILES CCCCCC(=O)CC[C@H]1C(=O)C[C@H](O)[C@@H]1C/C=C\CCCC(=O)[O-]; InChIKey VSRXYLYXIXYEST-KZTWKYQFSA-M; synonyms (5Z,9alpha)-9-hydroxy-11,15-dioxoprost-5-en-1-oate; 13,14-dihydro-15-keto-PGD2; 13,14-dihydro-15-ketoprostaglandin D2; 13,14-dihydro-15-oxoprostaglandin D2; 13,14dh,15k-PGD2; dhk-PGD2; MetaCyc CPD-24704; reaction: Prostaglandin D2 => 15-dehydro-13,14-dihydro-prostaglandin D2 (rxn57320)
11-epi-prostaglandin E2 (cpd48041): formula C20H31O5, charge -1, mass 351.462; SMILES CCCCC[C@H](O)/C=C/[C@H]1[C@@H](O)CC(=O)[C@@H]1C/C=C\CCCC(=O)[O-]; InChIKey XEYBRNLFEZDVAW-YUOXZBOXSA-M; synonyms 11beta-prostaglandin E2; MetaCyc CPD-24649; reaction: Dinoprostone <=> 11-epi-prostaglandin E2 (rxn60575)